Isoflurane (part 2 of 2)
Rattus norvegicus, Comparative Toxicogenomics Database, MeSH D007530

- Wortmannin inhibits the reaction [Isoflurane inhibits the reaction [Oxygen deficiency results in increased apoptotic process]], in Myocytes, Cardiac (PMID 16249675)
- Isoflurane inhibits the reaction [[Oxygen deficiency co-treated with Glucose deficiency] results in increased cell death], in Hippocampus (PMID 11753020)
- Isoflurane results in decreased cell population proliferation, in Dentate Gyrus (PMID 27562558)
- Isoflurane results in decreased cellular metabolic process, in Hippocampus, Neurons, Cells, Cultured (PMID 33586613)
- MIR191 mRNA affects the reaction [Isoflurane results in decreased cellular metabolic process], in Hippocampus, Neurons, Cells, Cultured (PMID 33586613)
- Isoflurane promotes the reaction [Quisqualic Acid affects chemical synaptic transmission], in Hippocampus (PMID 1317634)
- CAPN2 protein affects the reaction [Isoflurane results in decreased cognition] (PMID 31672664)
- CRNDE affects the reaction [Isoflurane affects cognition] (PMID 36263453)
- Dexmedetomidine inhibits the reaction [Isoflurane results in decreased cognition], in Brain (PMID 36027947)
- ifenprodil inhibits the reaction [Isoflurane results in decreased cognition] (PMID 31672664)
- Isoflurane affects cognition (PMID 33586613, 35164634, 36000339)
- Isoflurane results in decreased cognition (PMID 28084090, 31672664)
- Isoflurane results in decreased cognition, in Brain (PMID 36027947)
- MEG3 mRNA affects the reaction [Isoflurane affects cognition] (PMID 35164634)
- MIR186 inhibits the reaction [OIP5-AS1 inhibits the reaction [Isoflurane affects cognition]] (PMID 36000339)
- MIR191 mRNA affects the reaction [Isoflurane affects cognition] (PMID 33586613)
- MIR212 affects the reaction [CRNDE affects the reaction [Isoflurane affects cognition]] (PMID 36263453)
- MIR7-1 mRNA affects the reaction [MEG3 mRNA affects the reaction [Isoflurane affects cognition]] (PMID 35164634)
- OIP5-AS1 inhibits the reaction [Isoflurane affects cognition] (PMID 36000339)
- rhodioloside inhibits the reaction [Isoflurane results in decreased cognition] (PMID 28084090)
- Isoflurane results in increased detection of oxidative stress, in Hippocampus (PMID 36000339)
- [Isoflurane results in increased detection of oxidative stress] which results in decreased abundance of Glutathione, in Hippocampus (PMID 36000339)
- [Isoflurane results in increased detection of oxidative stress] which results in increased abundance of Malondialdehyde, in Hippocampus (PMID 36000339)
- MIR186 inhibits the reaction [OIP5-AS1 inhibits the reaction [[Isoflurane results in increased detection of oxidative stress] which results in decreased abundance of Glutathione]], in Hippocampus (PMID 36000339)
- MIR186 inhibits the reaction [OIP5-AS1 inhibits the reaction [[Isoflurane results in increased detection of oxidative stress] which results in increased abundance of Malondialdehyde]], in Hippocampus (PMID 36000339)
- OIP5-AS1 inhibits the reaction [[Isoflurane results in increased detection of oxidative stress] which results in decreased abundance of Glutathione], in Hippocampus (PMID 36000339)
- OIP5-AS1 inhibits the reaction [[Isoflurane results in increased detection of oxidative stress] which results in increased abundance of Malondialdehyde], in Hippocampus (PMID 36000339)
- Isoflurane affects excitatory postsynaptic potential, in Brain Stem (PMID 15108983)
- Isoflurane affects excitatory postsynaptic potential, in Hippocampus (PMID 1317634, 17898380)
- Isoflurane affects excitatory postsynaptic potential, in Solitary Nucleus (PMID 18362600)
- Isoflurane results in decreased glutathione peroxidase activity, in Hippocampus (PMID 28084090)
- rhodioloside inhibits the reaction [Isoflurane results in decreased glutathione peroxidase activity], in Hippocampus (PMID 28084090)
- Isoflurane affects inhibitory postsynaptic potential, in Solitary Nucleus (PMID 18362600)
- Isoflurane results in increased lactate dehydrogenase activity, in Hippocampus (PMID 35164634)
- MEG3 mRNA affects the reaction [Isoflurane results in increased lactate dehydrogenase activity], in Hippocampus (PMID 35164634)
- MIR7-1 mRNA affects the reaction [MEG3 mRNA affects the reaction [Isoflurane results in increased lactate dehydrogenase activity]], in Hippocampus (PMID 35164634)
- Isoflurane affects lipid catabolic process, in Hippocampus (PMID 28084090)
- [Isoflurane affects lipid catabolic process] which results in increased abundance of Malondialdehyde, in Hippocampus (PMID 28084090)
- rhodioloside inhibits the reaction [[Isoflurane affects lipid catabolic process] which results in increased abundance of Malondialdehyde], in Hippocampus (PMID 28084090)
- 2-(2-amino-3-methoxyphenyl)-4H-1-benzopyran-4-one inhibits the reaction [Dexmedetomidine inhibits the reaction [Isoflurane results in increased membrane lipid biosynthetic process]], in Hippocampus (PMID 36027947)
- Dexmedetomidine inhibits the reaction [Isoflurane results in increased membrane lipid biosynthetic process], in Hippocampus (PMID 36027947)
- Isoflurane results in increased membrane lipid biosynthetic process, in Hippocampus (PMID 36027947)
- Isoflurane affects memory (PMID 33878909)
- MIR204 affects the reaction [Isoflurane affects memory] (PMID 33878909)
- Isoflurane results in decreased neuron development, in Dentate Gyrus (PMID 27562558)
- calpain inhibitor III inhibits the reaction [Isoflurane results in decreased plasma membrane organization], in Cerebral Cortex (PMID 29289695)
- Isoflurane results in decreased plasma membrane organization, in Cerebral Cortex (PMID 29289695)
- pyrazolanthrone inhibits the reaction [Isoflurane results in decreased plasma membrane organization], in Cerebral Cortex (PMID 29289695)
- 2-(2-amino-3-methoxyphenyl)-4H-1-benzopyran-4-one inhibits the reaction [Dexmedetomidine inhibits the reaction [Isoflurane results in increased positive regulation of apoptotic process]], in Hippocampus (PMID 36027947)
- Dexmedetomidine inhibits the reaction [Isoflurane results in increased positive regulation of apoptotic process], in Hippocampus (PMID 36027947)
- Isoflurane results in increased positive regulation of apoptotic process, in Hippocampus (PMID 36027947)
- Isoflurane results in increased positive regulation of neuron apoptotic process, in Cerebral Cortex (PMID 29289695)
- pyrazolanthrone inhibits the reaction [Isoflurane results in increased positive regulation of neuron apoptotic process], in Cerebral Cortex (PMID 29289695)
- calpain inhibitor III inhibits the reaction [Isoflurane results in increased positive regulation of protein import into nucleus], in Cerebral Cortex (PMID 29289695)
- calpain inhibitor III inhibits the reaction [[Isoflurane results in increased positive regulation of protein import into nucleus] which affects the localization of AIFM1 protein modified form], in Cerebral Cortex (PMID 29289695)
- Isoflurane results in increased positive regulation of protein import into nucleus, in Cerebral Cortex (PMID 29289695)
- [Isoflurane results in increased positive regulation of protein import into nucleus] which affects the localization of AIFM1 protein modified form, in Cerebral Cortex (PMID 29289695)
- pyrazolanthrone inhibits the reaction [Isoflurane results in increased positive regulation of protein import into nucleus], in Cerebral Cortex (PMID 29289695)
- pyrazolanthrone inhibits the reaction [[Isoflurane results in increased positive regulation of protein import into nucleus] which affects the localization of AIFM1 protein modified form], in Cerebral Cortex (PMID 29289695)
- calpain inhibitor III inhibits the reaction [Isoflurane results in increased positive regulation of release of cytochrome c from mitochondria], in Cerebral Cortex (PMID 29289695)
- Isoflurane results in increased positive regulation of release of cytochrome c from mitochondria, in Cerebral Cortex (PMID 29289695)
- pyrazolanthrone inhibits the reaction [Isoflurane results in increased positive regulation of release of cytochrome c from mitochondria], in Cerebral Cortex (PMID 29289695)
- calpain inhibitor III inhibits the reaction [Isoflurane results in decreased protein localization to mitochondrion], in Cerebral Cortex (PMID 29289695)
- calpain inhibitor III inhibits the reaction [[Isoflurane results in decreased protein localization to mitochondrion] which affects the localization of AIFM1 protein modified form], in Cerebral Cortex (PMID 29289695)
- Isoflurane results in decreased protein localization to mitochondrion, in Cerebral Cortex (PMID 29289695)
- [Isoflurane results in decreased protein localization to mitochondrion] which affects the localization of AIFM1 protein modified form, in Cerebral Cortex (PMID 29289695)
- Isoflurane results in increased protein localization to mitochondrion, in Cerebral Cortex (PMID 29289695)
- [Isoflurane results in increased protein localization to mitochondrion] which affects the localization of BAX protein, in Cerebral Cortex (PMID 29289695)
- [Isoflurane results in increased protein localization to mitochondrion] which affects the localization of BCL2 protein, in Cerebral Cortex (PMID 29289695)
- pyrazolanthrone inhibits the reaction [Isoflurane results in decreased protein localization to mitochondrion], in Cerebral Cortex (PMID 29289695)
- pyrazolanthrone inhibits the reaction [[Isoflurane results in decreased protein localization to mitochondrion] which affects the localization of AIFM1 protein modified form], in Cerebral Cortex (PMID 29289695)
- Isoflurane promotes the reaction [Streptozocin results in decreased psychomotor behavior], in Body Regions (PMID 32062618)
- 2-(2-amino-3-methoxyphenyl)-4H-1-benzopyran-4-one inhibits the reaction [Dexmedetomidine inhibits the reaction [Isoflurane results in decreased reactive oxygen species biosynthetic process]], in Hippocampus (PMID 36027947)
- Dexmedetomidine inhibits the reaction [Isoflurane results in decreased reactive oxygen species biosynthetic process], in Hippocampus (PMID 36027947)
- Dexmedetomidine inhibits the reaction [Isoflurane results in increased reactive oxygen species biosynthetic process], in Hippocampus (PMID 36027947)
- Isoflurane results in decreased reactive oxygen species biosynthetic process, in Hippocampus (PMID 36027947)
- Isoflurane affects reactive oxygen species metabolic process, in Hippocampus (PMID 35164634)
- [Isoflurane affects reactive oxygen species metabolic process] which results in increased abundance of Malondialdehyde, in Hippocampus (PMID 35164634)
- [Isoflurane affects reactive oxygen species metabolic process] which results in increased abundance of Reactive Oxygen Species, in Hippocampus (PMID 35164634)
- MEG3 mRNA affects the reaction [[Isoflurane affects reactive oxygen species metabolic process] which results in increased abundance of Malondialdehyde], in Hippocampus (PMID 35164634)
- MEG3 mRNA affects the reaction [[Isoflurane affects reactive oxygen species metabolic process] which results in increased abundance of Reactive Oxygen Species], in Hippocampus (PMID 35164634)
- MIR7-1 mRNA affects the reaction [MEG3 mRNA affects the reaction [[Isoflurane affects reactive oxygen species metabolic process] which results in increased abundance of Malondialdehyde]], in Hippocampus (PMID 35164634)
- MIR7-1 mRNA affects the reaction [MEG3 mRNA affects the reaction [[Isoflurane affects reactive oxygen species metabolic process] which results in increased abundance of Reactive Oxygen Species]], in Hippocampus (PMID 35164634)
- Isoflurane inhibits the reaction [ADM protein affects regulation of blood pressure], in Cardiovascular System (PMID 18339214)
- Isoflurane inhibits the reaction [CALCA protein modified form affects regulation of blood pressure], in Cardiovascular System (PMID 15297469)
- Isoflurane results in decreased regulation of blood pressure, in Cardiovascular System (PMID 8614295)
- Isoflurane results in decreased regulation of blood pressure, in Muscle, Skeletal (PMID 11230718)
- Isoflurane results in decreased regulation of heart rate, in Heart (PMID 8614295)
- Isoflurane affects regulation of membrane potential, in Heart Ventricles (PMID 8614295)
- Isoflurane results in decreased short-term memory, in Brain (PMID 30762015)
- L 655,708 inhibits the reaction [Isoflurane results in decreased short-term memory], in Brain (PMID 30762015)
- Isoflurane results in decreased superoxide dismutase activity, in Hippocampus (PMID 28084090, 35164634)
- MEG3 mRNA affects the reaction [Isoflurane results in decreased superoxide dismutase activity], in Hippocampus (PMID 35164634)
- MIR7-1 mRNA affects the reaction [MEG3 mRNA affects the reaction [Isoflurane results in decreased superoxide dismutase activity]], in Hippocampus (PMID 35164634)
- rhodioloside inhibits the reaction [Isoflurane results in decreased superoxide dismutase activity], in Hippocampus (PMID 28084090)
- Indomethacin promotes the reaction [Isoflurane results in increased vasoconstriction], in Aorta, Thoracic (PMID 2751124)
- Isoflurane inhibits the reaction [Carbon Monoxide inhibits the reaction [Norepinephrine results in increased vasoconstriction]], in Aorta (PMID 8712451)
- Isoflurane inhibits the reaction [Dinoprost results in increased vasoconstriction], in Aorta (PMID 8001219)
- Isoflurane inhibits the reaction [Phenylephrine results in increased vasoconstriction], in Aorta (PMID 8001219)
- Isoflurane inhibits the reaction [Phenylephrine results in increased vasoconstriction], in Aorta, Thoracic (PMID 1319121)
- Isoflurane inhibits the reaction [Potassium Chloride results in increased vasoconstriction], in Aorta (PMID 8001219)
- Isoflurane inhibits the reaction [Potassium Chloride results in increased vasoconstriction], in Aorta, Thoracic (PMID 1319121)
- Isoflurane inhibits the reaction [STA 2 results in increased vasoconstriction], in Aorta (PMID 8001219)
- Isoflurane inhibits the reaction [Staurosporine inhibits the reaction [15-Hydroxy-11 alpha,9 alpha-(epoxymethano)prosta-5,13-dienoic Acid results in increased vasoconstriction]], in Coronary Vessels (PMID 8694307)
- Isoflurane promotes the reaction [Oleic Acid results in increased vasoconstriction], in Coronary Vessels (PMID 8694307)
- Isoflurane results in increased vasoconstriction, in Aorta, Thoracic (PMID 2751124)
- Isoflurane inhibits the reaction [8-Bromo Cyclic Adenosine Monophosphate results in increased vasodilation], in Coronary Vessels (PMID 7586449)
- Isoflurane inhibits the reaction [Acetylcholine results in increased vasodilation], in Coronary Vessels (PMID 9024015)
- Isoflurane inhibits the reaction [ADM protein results in increased vasodilation], in Blood Vessels (PMID 18339214)
- Isoflurane inhibits the reaction [CALCA protein modified form results in increased vasodilation], in Cardiovascular System (PMID 15297469)
- Isoflurane inhibits the reaction [Calcimycin results in increased vasodilation], in Aorta (PMID 1599087)
- Isoflurane inhibits the reaction [Calcimycin results in increased vasodilation], in Coronary Vessels (PMID 9024015)
- Isoflurane inhibits the reaction [Colforsin results in increased vasodilation], in Coronary Vessels (PMID 7586449)
- Isoflurane inhibits the reaction [Isoproterenol results in increased vasodilation], in Coronary Vessels (PMID 7586449)
- Isoflurane inhibits the reaction [Methacholine Chloride results in increased vasodilation], in Aorta (PMID 1599087)
- Isoflurane inhibits the reaction [Methacholine Chloride results in increased vasodilation], in Aorta, Thoracic (PMID 8624010)
- Isoflurane inhibits the reaction [Nitroprusside results in increased vasodilation], in Coronary Vessels (PMID 9024015)
- Isoflurane inhibits the reaction [Sodium Fluoride results in increased vasodilation], in Coronary Vessels (PMID 7586449)
- Isoflurane results in increased vasodilation, in Aorta, Thoracic (PMID 1319121, 2751124)
- Isoflurane results in increased vasodilation, in Muscle, Skeletal (PMID 11230718)
- Isoflurane results in increased vasodilation, in Hippocampus (PMID 9366472)
- Lipopolysaccharides inhibits the reaction [Isoflurane results in increased vasodilation], in Muscle, Skeletal (PMID 11230718)
- Isoflurane results in decreased visual learning (PMID 33878909)
- MIR204 protein affects the reaction [Isoflurane results in decreased visual learning] (PMID 33878909)
